Protein: CPSF3 (cleavage and polyadenylation specific factor 3)
Species: Homo sapiens
Database: PhosphoSitePlus regulatory sites
Protein type: EC 3.1.27.-; RNA processing; RNA splicing; RNA-binding; Ribonuclease
UniProt: Q9UKF6

Modified sites with a known effect (3):
- K462 sumoylation: TLNFRGEkLAKVMGF | process: RNA splicing, altered; cell growth, induced | note: regulation of mRNA 3'-end processing- cleavage and polyadenylation | PMID 17923699
- K465 sumoylation: FRGEKLAkVMGFLAD | process: RNA splicing, altered; cell growth, induced | note: regulation of mRNA 3'-end processing- cleavage and polyadenylation | PMID 17923699
- K545 sumoylation: EELEIQEkPALKVFK | domain CPSF73-100_C | process: RNA splicing, altered; cell growth, induced | note: regulation of mRNA 3'-end processing- cleavage and polyadenylation | PMID 17923699
